SBDS (Homo sapiens): relations recorded in Comparative Toxicogenomics Database
Pathway Commons computed the links between genes from records about chemicals. Many just mean that two genes share a chemical or a treatment in the cited papers.

SBDS is affected by 2,2',4,4'-Tetrabromodiphenyl ether [PMID 31675489]; 2,4-dibromophenyl 2,4,6-tribromophenyl ether [PMID 31675489]; Arsenic [PMID 27838757]; Bisphenol B [PMID 34186270]; CGP 52608 [PMID 28238834]; Copper [PMID 24690739]; Cuprizon [PMID 34122009]; FR900359 [PMID 37730182]; N(alpha)-methyl-L-tryptophan [PMID 31054353]; aflatoxin B1 [PMID 27153756]; all-trans-retinoic acid [PMID 33167477]; amosite asbestos [PMID 29626692]; aristolochic acid A [PMID 33212167]; bisphenol A [PMID 30903817, 34186270]; butanal [PMID 26079696]; cisplatin [PMID 27392435]; copper(II) chloride [PMID 17211630]; copper(II) sulfate [PMID 19549813]; decabromodiphenyl ether [PMID 31675489]; dicrotophos [PMID 28302478]; disodium selenite [PMID 18175754]; disulfiram [PMID 24690739]; doxorubicin [PMID 29803840]; haloperidol [PMID 34122009]; hydrogen peroxide [PMID 21179406].
SBDS is affected by ivermectin [PMID 32959892]; perfluorooctanoic acid [PMID 26879310]; quercetin [PMID 35688186]; ribonucleotide; silicon dioxide [PMID 25895662]; thapsigargin [PMID 29453283]; urethane [PMID 28818685].
SBDS is in a complex with RORA.